Signal transduction pathways and crosstalk activated by insulin/IGF-1 receptor and GPCR systems
Crosstalk between Insulin/IGF-1 and GPCR Signaling Systems: A Novel Target for the Anti-diabetic Drug Metformin in Pancreatic Cancer. Enrique Rozengurt, et al. Clin Cancer Res. ;16(9):2505-2511. PMC2862089, Figure 1

Signal transduction pathways and crosstalk activated by insulin/IGF-1 receptor and GPCR systems. The binding of an agonist to its cognate GPCR induces Gq/PLC activation, hydrolysis of PIP2, generation of Ins(,,)P3 and Ca2+ mobilization as described in the text. DAG, the other product of PLC, activates novel PKCs (δ, ε, θ, η,)and, in synergy with Ca2+, conventional PKCs (α, β1, β2, γ). PKD (PKD1, PKD2 and PKD3) operate downstream of DAG and PKCs and lead via inactivation of the Ras/Raf inhibitor RIN1 to ERK pathway activation, potentiating signaling via mutated KRAS. Pathways activated by a typical Gq-coupled receptor are shown in blue. For the sake of clarity, stimulation of mTORC1 by ERK is not indicated in the scheme but is discussed in the text. Insulin/IGF induces PI3-kinase/Akt/TSC/Rheb/mTORC1 pathway, indicated in green. Positive crosstalk to GPCR-induced Ca2+signaling is indicated by the white broken line. A plausible target are Regulators of G proteins (RGS) which accelerate G protein inactivation by enhancing their GTPase activity. Negative feedback from S6K and mTORC1 on IRS is also indicated (white solid line). Metformin (chemical structure in the insert) is shown to activate AMPK with broken lines, because it does not interact directly with AMPK but increases the level of 5′AMP in the cell. AMPK opposes mTORC1 by phophorylating TSC2 and raptor, as indicated. AMPK also phosphorylates IRS (on Ser789) thereby moderating its activation when the negative feedback is removed by mTORC1 inhibition. See text for further details.Another phase I trial will examine side effects and best dose of metformin when given together with temsirolimus in treating patients with metastatic or unresectable solid tumor or lymphoma.

Automatic matches of the figure's words to Homo sapiens gene names (unchecked): IRS1, IRS2, TSC2, TSC1, PDK1, RIN1, RICTOR, RHEB, MTOR
